5-hydroxythiophene-2-carbonyl-CoA + H2O = 4-carboxy-2-thioxobutanoyl-CoA
Rhea reaction RHEA:35183

Participants:
- 5-hydroxythiophene-2-carbonyl-CoA [5-hydroxythiophene-2-carbonyl-CoA(5−)]: CHEBI:57358; formula C26H33N7O18P3S2, charge -5; SMILES CC(C)(COP(=O)([O-])OP(=O)([O-])OC[C@H]1O[C@@H](n2cnc3c(N)ncnc32)[C@H](O)[C@@H]1OP(=O)([O-])[O-])[C@@H](O)C(=O)NCCC(=O)NCCSC(=O)c1ccc([O-])s1
- H2O [water]: CHEBI:15377; formula H2O, charge 0; SMILES O
- 4-carboxy-2-thioxobutanoyl-CoA [4-carboxylato-2-thioxobutanoyl-CoA(5−)]: CHEBI:71277; formula C26H35N7O19P3S2, charge -5; SMILES CC(C)(COP(=O)([O-])OP(=O)([O-])OC[C@H]1O[C@@H](n2cnc3c(N)ncnc32)[C@H](O)[C@@H]1OP(=O)([O-])[O-])C(O)C(=O)NCCC(=O)NCCSC(=O)C(=S)CCC(=O)[O-]
Reaction SMILES (left to right): CC(C)(COP(=O)([O-])OP(=O)([O-])OC[C@H]1O[C@@H](N2C=NC3=C2N=CN=C3N)[C@H](O)[C@@H]1OP(=O)([O-])[O-])[C@@H](O)C(=O)NCCC(=O)NCCSC(=O)C1=CC=C([O-])S1.[H]O[H]>>CC(C)(COP(=O)([O-])OP(=O)([O-])OC[C@H]1O[C@@H](N2C=NC3=C2N=CN=C3N)[C@H](O)[C@@H]1OP(=O)([O-])[O-])C(O)C(=O)NCCC(=O)NCCSC(=O)C(=S)CCC(=O)[O-]
Status: approved, chemically balanced.

Literature: PMID:9531630
